Pathway: Nitrogen metabolism - Homo sapiens (human)
KEGG pathway hsa00910
Organism: Homo sapiens (human) (Eukaryotes > Animals > Mammals > Primates)
Class: Metabolism > Energy metabolism

The biological process of the nitrogen cycle is a complex interplay among different microorganisms catalyzing different reactions, where nitrogen is found in various oxidation states ranging from +5 in nitrate to -3 in ammonia. The core nitrogen cycle involves four reduction pathways and two oxidation pathways. Nitrogen fixation is the process of reducing atmospheric molecular nitrogen to ammonia, a biologically useful reduced form incorporated into amino acids and other vital compounds. The ability of fixing atmospheric nitrogen by the nitrogenase enzyme complex is present in restricted prokaryotes (diazotrophs). The other reduction pathways are assimilatory nitrate reduction and dissimilatory nitrate reduction both for conversion to ammonia, and denitrification. Denitrification is a respiration in which nitrate or nitrite is reduced as a terminal electron acceptor under low oxygen or anoxic conditions, producing gaseous nitrogen compounds (N2, NO and N2O) to the atmosphere. The two oxidation pathways are nitrification and anaerobic ammonium oxidation (anammox). Nitrification is the oxidation of ammonia (NH3) with oxygen into nitrite followed by the oxidation of nitrite into nitrate. The first step is performed by ammonia-oxidizing microorganisms (e.g., Nitrosomonas and Nitrosococcus) and the second step by nitrite-oxidizing microorganisms (e.g., Nitrobacter). Anammox is a biochemical process of oxidizing ammonium (NH4+) into dinitrogen gas (N2) using nitrite as an electron acceptor. It occurs in the anammoxosome, a membrane bound compartment inside the cytoplasm, of anammox bacteria (e.g., Planctomycetes).

Reactions
Ammonia => Carbamoyl phosphate. 2 ATP + Ammonia + CO2 + H2O <=> 2 ADP + Orthophosphate + Carbamoyl phosphate (R00149, EC 6.3.4.16). Catalysed by carbamoyl-phosphate synthase (ammonia): CPS1 (1373).
Ammonia => L-Glutamine. ATP + L-Glutamate + Ammonia <=> ADP + Orthophosphate + L-Glutamine (R00253, EC 6.3.1.2). Catalysed by glutamine synthetase: GLUL (2752).
L-Glutamate <=> Ammonia. L-Glutamate + NAD+ + H2O <=> 2-Oxoglutarate + Ammonia + NADH + H+ (R00243, EC 1.4.1.3). Catalysed by glutamate dehydrogenase (NAD(P)+): GLUD1 (2746), GLUD2 (2747).
L-Glutamate <=> Ammonia. L-Glutamate + NADP+ + H2O <=> 2-Oxoglutarate + Ammonia + NADPH + H+ (R00248, EC 1.4.1.3). Catalysed by glutamate dehydrogenase (NAD(P)+): GLUD1, GLUD2.
CO2 => HCO3-. HCO3- + H+ <=> CO2 + H2O (R10092, EC 4.2.1.1). Catalysed by carbonic anhydrase: CA5B (11238), CA14 (23632), CA13 (377677), CA1 (759), CA3 (761), CA5A (763), CA6 (765), CA7 (766), CA8 (767), CA9 (768), CA12 (771); carbonic anhydrase 2: CA2 (760); carbonic anhydrase 4: CA4 (762).

Compounds on the reference map, across all species
Oxygen; CO2; Ammonia; L-Glutamate; Formate; L-Glutamine; Nitrite; Carbamoyl phosphate; Hydroxylamine; Nitrate; HCO3-; Formamide; Nitric oxide; Nitrogen; Nitrile; Nitrous oxide; Cyanate; Carbamate; Hydrazine; Nitroalkane

Drugs
Carglumic acid (JAN/USAN/INN)

Related pathways
Arginine biosynthesis; Alanine, aspartate and glutamate metabolism; Glyoxylate and dicarboxylate metabolism

References
Scott JD and Ludwig RA. Azorhizobium caulinodans electron-transferring flavoprotein N electrochemically couples pyruvate dehydrogenase complex activity to N2 fixation. Microbiology 150:117-26 (2004) doi:10.1099/mic.0.26603-0
Kneip C et al. Nitrogen fixation in eukaryotes--new models for symbiosis. BMC Evol Biol 7:55 (2007) doi:10.1186/1471-2148-7-55
Whittaker M et al. Electron transfer during the oxidation of ammonia by the chemolithotrophic bacterium Nitrosomonas europaea. Biochim Biophys Acta 1459:346-55 (2000) doi:10.1016/S0005-2728(00)00171-7
Cabello P et al. Nitrate reduction and the nitrogen cycle in archaea. Microbiology 150:3527-46 (2004) doi:10.1099/mic.0.27303-0
Stolz JF and Basu P. Evolution of nitrate reductase: molecular and structural variations on a common function.
Morozkina EV and Zvyagilskaya RA. Nitrate reductases: structure, functions, and effect of stress factors. Biochemistry (Mosc) 72:1151-60 (2007) doi:10.1134/S0006297907100124
Jetten MS et al. Biochemistry and molecular biology of anammox bacteria. Crit Rev Biochem Mol Biol 44:65-84 (2009) doi:10.1080/10409230902722783
Luesken FA et al. Effect of oxygen on the anaerobic methanotroph 'Candidatus Methylomirabilis oxyfera': kinetic and transcriptional analysis. Environ Microbiol 14:1024-34 (2012) doi:10.1111/j.1462-2920.2011.02682.x
Daims H et al. Complete nitrification by Nitrospira bacteria. Nature 528:504-9 (2015) doi:10.1038/nature16461
van Kessel MA et al. Complete nitrification by a single microorganism. Nature 528:555-9 (2015) doi:10.1038/nature16459
